MNXR169056: phosphatidylinositol dimannoside acyltransferase

Reaction: a 1,2-diacyl-sn-glycero-3-phospho-[alpha-D-6-acyl-mannopyranosyl-(1<->6)-D-myo-inositol] + CoA = a 1,2-diacyl-sn-glycero-3-phospho-[alpha-D-mannopyranosyl-(1<->6)-D-myo-inositol] + an acyl-CoA
Not balanced or not checked.
Compounds:
- a 1,2-diacyl-sn-glycero-3-phospho-[alpha-D-6-acyl-mannopyranosyl-(1<->6)-D-myo-inositol] (MNXM7024; chebi:88053), C18H25O19P*3, charge -1, SMILES [*]C(=O)OC[C@H](COP(=O)([O-])O[C@H]1[C@H](O)[C@@H](O)[C@H](O)[C@@H](O)[C@H]1O[C@H]1O[C@H](COC([*])=O)[C@@H](O)[C@H](O)[C@@H]1O)OC([*])=O
- CoA (MNXM727276; chebi:57287), C21H32N7O16P3S, charge -4, SMILES CC(C)(COP(=O)([O-])OP(=O)([O-])OC[C@H]1O[C@@H](N2C=NC3=C2N=CN=C3N)[C@H](O)[C@@H]1OP(=O)([O-])[O-])[C@@H](O)C(=O)NCCC(=O)NCCS
- a 1,2-diacyl-sn-glycero-3-phospho-[alpha-D-mannopyranosyl-(1<->6)-D-myo-inositol] (MNXM728277; chebi:87673), C17H26O18P*2, charge -1, SMILES [*]C(=O)OC[C@H](COP(=O)([O-])O[C@H]1[C@H](O)[C@@H](O)[C@H](O)[C@@H](O)[C@H]1O[C@H]1O[C@H](CO)[C@@H](O)[C@H](O)[C@@H]1O)OC([*])=O
- an acyl-CoA (MNXM729257; chebi:58342), C22H31N7O17P3S*, charge -4, SMILES [*]C(=O)SCCNC(=O)CCNC(=O)[C@H](O)C(C)(C)COP(=O)([O-])OP(=O)([O-])OC[C@H]1O[C@@H](N2C=NC3=C2N=CN=C3N)[C@H](O)[C@@H]1OP(=O)([O-])[O-]
EC numbers: 2.3.1.265 (phosphatidylinositol dimannoside acyltransferase)

The same reaction in each source database:
- Rhea 47412: a 1,2-diacyl-sn-glycero-3-phospho-[alpha-D-mannopyranosyl-(1<->6)-D-myo-inositol] + an acyl-CoA = a 1,2-diacyl-sn-glycero-3-phospho-[alpha-D-6-acyl-mannopyranosyl-(1<->6)-D-myo-inositol] + CoA
